Reaction: 2 H+ + 2 NADPH + 2 O2 + Apigenin <-> 2 H2O + 2 NADP+ + Tricetin (SABIO-RK)
Pathways: Flavonoid biosynthesis
KEGG Reaction: R06559